PLPPR3 (Homo sapiens): relations recorded in Comparative Toxicogenomics Database

PLPPR3 is affected by Licochalcone B [PMID 33647349]; N(alpha)-methyl-L-tryptophan [PMID 31054353]; S-(1,2-dichlorovinyl)-L-cysteine [PMID 35811015]; benzo[a]pyrene [PMID 27901495, 30157460]; cisplatin [PMID 27392435, 27594783]; lipopolysaccharide [PMID 35811015]; propanal [PMID 26079696]; silicon dioxide [PMID 25895662]; sunitinib [PMID 31533062]; thimerosal [PMID 27188386]; triclosan [PMID 30510588]; valproic acid [PMID 29154799]; vorinostat [PMID 27188386].